Relations of Homo sapiens XIRP1 in Comparative Toxicogenomics Database, through Pathway Commons

XIRP1 is affected by N(alpha)-methyl-L-tryptophan [PMID 31054353]; Resveratrol [PMID 23557933]; S-(1,2-dichlorovinyl)-L-cysteine [PMID 35811015]; aflatoxin B1 [PMID 27153756]; all-trans-retinoic acid [PMID 33167477]; benzo[a]pyrene [PMID 27901495]; bisphenol A [PMID 37567409]; cobalt dichloride [PMID 22941251]; doxorubicin [PMID 29803840]; lipopolysaccharide [PMID 35811015]; methylisothiazolinone [PMID 31629900]; triclosan [PMID 30510588]; valproic acid [PMID 29154799].